Curated chemical-gene interactions, Comparative Toxicogenomics Database
Organism: Bos taurus

The compound results in decreased activity of protein:
- LPO (PMID 31729792)

Compound: alpha-Tocopherol (MeSH D024502)
